# The Transporter, YvqF (YvqF) Family (TC 9.B.116)

Transporter Classification Database family. Class 9: Incompletely Characterized Transport Systems; subclass 9.B: Putative transport proteins.

The YvqF family includes thousands of sequenced proteins, all of which have an N-terminal transmembrane domain of probably of 2-4 TMSs (residues 1-~120) plus a C-terminal hydrophilic Duf2154 domain that includes a central semihydrophobic region of about 50 residues that is sometimes predicted to comprise an additional 2 TMSs. An example is YvqF of Streptococcus dysgalactiae (9.B.116.1.1). The Duf2154 domain may contain an internal repeat of about 44 aas. The function is unknown. However, this family may show some sequence similarity with the 2-TMS TC family 9.B.109, a family of putative archaeal holins.